# cis-1,2-Dihydroxy-1,2-dihydro-7-methylnaphthalene <=> 4-Methylsalicylate
KEGG reaction R06938

## Equation
cis-1,2-Dihydroxy-1,2-dihydro-7-methylnaphthalene <=> 4-Methylsalicylate

## Compounds
cis-1,2-Dihydroxy-1,2-dihydro-7-methylnaphthalene (C14102, C11H12O2)
4-Methylsalicylate (C14103, C8H8O3)

## Substrate-product pairs
cis-1,2-Dihydroxy-1,2-dihydro-7-methylnaphthalene / 4-Methylsalicylate (RC01699)

## Pathways
Naphthalene degradation (map00626)
Microbial metabolism in diverse environments (map01120)

## Comment
unclear reaction
